Relations of Homo sapiens SHANK1 in Comparative Toxicogenomics Database, through Pathway Commons

SHANK1 is affected by Aflatoxin B2 alpha [PMID 30157460]; Delta(9)-tetrahydrocannabinol [PMID 29691375]; N(alpha)-methyl-L-tryptophan [PMID 31054353]; aflatoxin B1 [PMID 22100608]; aristolochic acid A [PMID 33212167]; benzo[a]pyrene [PMID 27901495, 30157460]; benzo[e]pyrene [PMID 30157460]; bisphenol A [PMID 31601247]; diazinon [PMID 22964155]; ethylbenzene [PMID 33438815]; ethylparaben [PMID 37690743]; fulvestrant [PMID 31601247]; lead(0) [PMID 31636367]; methapyrilene [PMID 30157460]; paracetamol [PMID 22230336]; sodium arsenite [PMID 28589171]; sunitinib [PMID 31533062]; toluene [PMID 33438815]; triclosan [PMID 30510588]; xylene [PMID 33438815].